Enzyme: tRNA (adenine-N6-)-methyltransferase
EC 2.1.1.55
Class: Transferases > Transferring one-carbon groups > Methyltransferases
Systematic name: S-adenosyl-L-methionine:tRNA (adenine-N6-)-methyltransferase
Also called: S-adenosyl-L-methionine:tRNA (adenine-6-N-)-methyltransferase

Reaction
S-adenosyl-L-methionine + tRNA = S-adenosyl-L-homocysteine + tRNA containing N6-methyladenine

Reactions in KEGG
S-Adenosyl-L-methionine + tRNA adenine <=> S-Adenosyl-L-homocysteine + tRNA containing N6-methyladenine (R00599)

Substrates
S-adenosyl-L-methionine; tRNA

Products
S-adenosyl-L-homocysteine; tRNA containing N6-methyladenine

History
EC 2.1.1.55 created 1981

References
Mandel LR et al. Altered transfer RNA methylase patterns in Marek's disease tumors. Cancer Res 31:613-6 (1971) PMID:4996578
Mittelman A et al. The in vitro soluble RNA methylase activity of SV40-induced hamster tumors. Cancer Res 27:1409-14 (1967) PMID:4292682
Sharma OK. Differences in the transfer RNA methyltransferases from normal rat liver and Novikoff hepatoma. Biochim Biophys Acta 299:415-27 (1973) PMID:4349332
